Relations of Homo sapiens LINC00575 in Comparative Toxicogenomics Database, through Pathway Commons

LINC00575 is affected by aflatoxin B1 [PMID 27153756].